Reaction: Acetyl-CoA + Met-Asp-Asp-Asp-peptide <-> H+ + Coenzyme A + N-Acetyl-Met-Asp-Asp-Asp-peptide (SABIO-RK)

Drosophila melanogaster: Acyltransferases (EC 2.3.1), Naa80 (Q59DX8). Source: Structural determinants and cellular environment define processed actin as the sole substrate of the N-terminal acetyltransferase NAA80 (PMID 29581307).
  - Met-Asp-Asp-Asp-peptide + Acetyl-CoA => H+ + N-Acetyl-Met-Asp-Asp-Asp-peptide + Coenzyme A; recombinant; 37 °C; kcat/Km(Met-Asp-Asp-Asp-peptide) 56 ± 10.33 M^-1 s^-1, concentration(unknown compound) 1e-06 M, concentration(Acetyl-CoA) 0.0003 M, kcat 0.05783 ± 0.01717 s^-1, concentration(Met-Asp-Asp-Asp-peptide) 0.000125 to 0.002 M, Km(Met-Asp-Asp-Asp-peptide) 0.00103 ± 0.00017 M